Organism: Escherichia coli K-12 MG1655
Source: RegulonDB 14.5
Location: 1883188-1885789, forward strand
Promoter sequences: the transcription start is the capital letter

Genes in order:
1. yeaV (b1801): putative transporter YeaV
2. yeaW (b1802): carnitine monooxygenase subunit YeaW

Transcription units:
- yeaV, yeaW. Weak evidence.

Operon: yeaVW
